Data on one enzyme class from the literature (BRENDA)
Reaction and mechanism in Streptomyces lavendulae: S-adenosyl-L-methionine + 6-demethylmitomycin A = S-adenosyl-L-homocysteine + mitomycin A ((1)) [Singh 2011]; S-adenosyl-L-methionine + 6-demethylmitomycin B = S-adenosyl-L-homocysteine + mitomycin B ((2)) [Singh 2011]
Natural substrates and products in Streptomyces lavendulae: the enzyme is involved in the biosynthesis of the quinone-containing antibiotic mitomycin [Singh 2011]
Substrates and products in Streptomyces lavendulae: S-adenosyl-L-methionine + 6-demethylmitomycin A -> S-adenosyl-L-homocysteine + mitomycin A (the enzyme catalyzes the 7-O-methylation of both C9alpha- and C9beta-configured 7-hydroxymitomycins in vitro) [Grüschow 2007]; S-adenosyl-L-methionine + 6-demethylmitomycin B -> S-adenosyl-L-homocysteine + mitomycin B (the enzyme catalyzes the 7-O-methylation of both C9alpha- and C9beta-configured 7-hydroxymitomycins in vitro) [Grüschow 2007]; S-adenosyl-L-methionine + 7-demethylmitomycin A -> S-adenosyl-L-homocysteine + mitomycin A [Grüschow 2007]; S-adenosyl-L-methionine + 7-demethylmitomycin A <=> ? [Grüschow 2007]; the enzyme catalyzes the 7-O-methylation of both C9beta- and C9alpha-configured 7-hydroxymitomycins [Singh 2011]; S-adenosyl-L-methionine + 6-demethylmitomycin A -> S-adenosyl-L-homocysteine + mitomycin A [Singh 2011]; S-adenosyl-L-methionine + 6-demethylmitomycin B -> S-adenosyl-L-homocysteine + mitomycin B [Singh 2011]
Metals and ions in Streptomyces lavendulae: Mg2+ or Ca2+ do not alter the reactivity of the enzyme [Grüschow 2007]
Activators (+) in Streptomyces lavendulae: EDTA (presence of 1 mM EDTA results in a slight but significantly higher activity) [Grüschow 2007]
Inhibitors (-) in Streptomyces lavendulae: Cu2+ (completely inhibits the methylation reaction) [Grüschow 2007]; Fe2+ (4-fold decrease of enzyme activity) [Grüschow 2007]; Mn2+ (4-fold decrease of enzyme activity) [Grüschow 2007]; increasing the salt concentration from 50 to 500 mM resuls in a gradual decrease in activity to 60% of the initial value [Grüschow 2007]; Zn2+ (completely inhibits the methylation reaction) [Grüschow 2007]
KM in Streptomyces lavendulae: 0.0038 mM for S-adenosyl-L-methionine (pH 7.4, 30°C) [Grüschow 2007]; 0.17 mM for 7-demethylmitomycin A (pH 7.4, 30°C) [Grüschow 2007]
kcat in Streptomyces lavendulae: 0.0017 s-1 for 7-demethylmitomycin A (pH 7.4, 30°C) [Grüschow 2007]; 0.0018 s-1 for S-adenosyl-L-methionine (pH 7.4, 30°C) [Grüschow 2007]
kcat/KM in Streptomyces lavendulae: 0.000458 mM-1 s-1 for 7-demethylmitomycin B (pH 7.4, 30°C) [Grüschow 2007]; 0.01 mM-1 s-1 for 7-demethylmitomycin A (pH 7.4, 30°C) [Grüschow 2007]
Function in Streptomyces lavendulae: malfunction (an engineered Streptomyces lavendulae strain in which the mmcR methyltransferase gene has been deleted fails to produce the three mitomycins A, B, and C) [Grüschow 2007]; physiological function (the enzyme is involved in the biosynthesis of the quinone-containing antibiotic mitomycin) [Singh 2011]
Subunits in Streptomyces lavendulae: dimer [Singh 2011]
pH optimum in Streptomyces lavendulae: 7-7.5 [Grüschow 2007]; 7.4 (assay at) [Grüschow 2007]
Temperature optimum in Streptomyces lavendulae: 30 °C (assay at) [Grüschow 2007]
Crystal structure in Streptomyces lavendulae: hanging drop vapor diffusion method, crystal structures of the mitomycin-7-O-methyltransferaseS-adenosylhomocysteine binary complex and mitomycin-7-O-methyltransferaseS-adenosyl-L-homocysteinemitomycin A ternary complex at resolutions of 1.9 and 2.3 A, respectively [Singh 2011]
Cloning in Streptomyces lavendulae: His-tagged MmcR is expressed in Escherichia coli BL21(DE3) [Grüschow 2007]; expression in Escherichia coli as N-terminal polyhistidine-tagged protein [Singh 2011]
Natural substrates and products in Streptomyces lavendulae NRRL 2564: the enzyme is involved in the biosynthesis of the quinone-containing antibiotic mitomycin [Singh 2011]
Substrates and products in Streptomyces lavendulae NRRL 2564: the enzyme catalyzes the 7-O-methylation of both C9beta- and C9alpha-configured 7-hydroxymitomycins [Singh 2011]; S-adenosyl-L-methionine + 6-demethylmitomycin A -> S-adenosyl-L-homocysteine + mitomycin A [Singh 2011]; S-adenosyl-L-methionine + 6-demethylmitomycin B -> S-adenosyl-L-homocysteine + mitomycin B [Singh 2011]

Enzyme: EC 2.1.1.316: mitomycin 6-O-methyltransferase.
MetaCyc pathways: mitomycin biosynthesis
Protein in Streptomyces lavendulae: mmcR (Q9X5T6) [Grüschow 2007, Singh 2011]
Names used in Streptomyces lavendulae: MmcR [Grüschow 2007, Singh 2011]
Protein in Streptomyces lavendulae NRRL 2564: mmcR (Q9X5T6) [Singh 2011]

References:
[Grüschow 2007] Grüschow, S.; Chang, L.C.; Mao, Y.; Sherman, D.H. Hydroxyquinone O-methylation in mitomycin biosynthesis (2007), J. Am. Chem. Soc., 129, 6470-6476.
[Singh 2011] Singh, S.; Chang, A.; Goff, R.D.; Bingman, C.A.; Grschow, S.; Sherman, D.H.; Phillips, G.N. Jr.; Thorson, J.S. Structural characterization of the mitomycin 7-O-methyltransferase (2011), Proteins, 79, 2181-2188.